Pathway figure: Activation of canonical STING Pathway upon replication stress or DNA damage
Paper: A Link between Replicative Stress, Lamin Proteins, and Inflammation. Simon Willaume, et al. Genes (Basel). 2021 Apr;12(4):552. PMC8070205, F5
Text mining of the figure suggests these Homo sapiens genes: CGAS, ATM, BRCA1, RAD51, TREX1, SAMHD1, MUS81, IRF3, TBK1

Caption: Activation of canonical STING Pathway upon replication stress or DNA damage. Self-cytosolic DNAs arise from genetic instability caused by endogenous (ROS, replication stress, retroelements, etc.), exogenous sources (therapeutics agents, IR, etc.) or DNA damage persistence (loss of ATM, BRCA1, etc.). Cytosolic DNA could be DNA repair mechanism by-products or generated during stalled RF processing. Indeed, MUS81 participates to RF processing and leads to double strand cytosolic DNA accumulation. It has also been reported that aberrant fork processing occurs in the absence of SAMHD1, which leads to the accumulation of cytosolic ssDNA. This is the result of the displacement of the nascent DNA strand by RECQ1 and its cleavage by MRE11. To avoid cytosolic DNA accumulation, DNA repair protein such as RAD51 and RPA are bound to ssDNA to prevent their cleavage and passage in the cytoplasm. Once in the cytoplasm, self-DNA (or cytosolic DNA originated from pathogens sources), if not degraded by TREX1, is sensed by cytoplasmic sensors such as cGAS. Cytosolic DNA are also generated from ruptures of the NE or leakage from micronuclei. cGAS activation leads to the production of cyclic GMP–AMP (cGAMP), a second messenger capable of activating the adaptor molecule STING that resides in the ER. Upon activation, STING translocates to the Golgi where it can recruit kinases IKK and TBK1. Subsequently, these proteins activate NF-kB and IRF3, respectively. These later translocate to the nucleus leading to the transcription of inflammatory factors to trigger the immune response in a type I IFN-dependent manner.
